(+)-sesamin (cpd25491) in ModelSEED biochemistry

formula C20H18O6, charge 0, mass 354.0; SMILES c1cc2c(cc1[C@H]1OC[C@H]3[C@@H]1CO[C@@H]3c1ccc3c(c1)OCO3)OCO2; InChIKey PEYUIKBAABKQKQ-AFHBHXEDSA-N

MetaCyc CPD-8922

Formed in:
- NADPH + O2 + H+ + (+)-piperitol => 2 H2O + NADP + (+)-sesamin (rxn25078, EC 1.14.13.-)
- O2 + Reduced flavin + (+)-piperitol <=> 2 H2O + H+ + Flavin + (+)-sesamin (rxn42906)
Consumed in:
- O2 + 2 H+ + (+)-sesamin => H2O + (+)-sesamolin (rxn25085, EC 1.-.-.-)
- O2 + 2 (+)-sesamin => 2 (+)-sesamolin (rxn42612)
- (+)-sesamin + THF-GLU-N <=> (+)-demethylpiperitol (rxn42658, EC 2.1.5.1)
- O2 + (+)-sesamin + Donor-H2 <=> H2O + Acceptor + (+)-sesaminol (rxn44565)